Misonidazole
Bos taurus, Comparative Toxicogenomics Database, MeSH D008920

Misonidazole binds to protein:
- ALB (PMID 6332091)

Misonidazole metabolite binds to protein:
- ALB (PMID 7389036)

Interactions in context:
- Urea inhibits the reaction [Misonidazole binds to ALB protein] (PMID 6332091)
